UCHL3 (Homo sapiens): relations recorded in Comparative Toxicogenomics Database
Pathway Commons computed the links between genes from records about chemicals. Many just mean that two genes share a chemical or a treatment in the cited papers.

UCHL3 has its expression controlled by NOG [PMID 27188386].
UCHL3 has its state changed by AGL [PMID 24700805, 24802182]; AHR [PMID 8738555, 24802182]; DEK [PMID 24802182, 28558019]; ESR1 [PMID 24802182, 31520823]; FAM66C [PMID 24802182, 34418280]; FGF21 [PMID 15902306, 24802182]; G3BP1 [PMID 24802182, 35945655]; HNF1B [PMID 24802182, 32623698]; IGF1 [PMID 24802182, 29330302]; INS [PMID 3511099, 7956951, 8725009, 8895337, 9589670, 11162573 and 20 more]; KCND2 [PMID 24802182, 34418280]; LPL [PMID 20628023, 24802182]; MIR23B [PMID 24802182, 34418280]; NAT2 [PMID 24802182]; NR0B2 [PMID 22062806, 24802182]; NR1I2 [PMID 24204015, 24802182, 26616219]; NUPR1 [PMID 16822955, 24802182]; PKM [PMID 22574221, 24802182]; PON2 [PMID 16185677, 24802182]; PPARA [PMID 20404010, 24802182]; PPARG [PMID 24802182, 32623698]; RBP4 [PMID 24802182, 31228551]; RETN [PMID 14671216, 24802182]; RNASEL [PMID 24651439, 24802182]; SGK2 [PMID 24204015, 24802182].
UCHL3 has its state changed by SLC2A1 [PMID 21265952, 23615963, 24802182]; SLC5A1 [PMID 23927891, 24802182]; TNF [PMID 7956951, 20943792, 24802182]; YWHAZ [PMID 24802182, 35945655].
UCHL3 is affected by 4,4'-sulfonyldiphenol [PMID 27685785, 31601247]; Arsenic Trioxide [PMID 25419056]; Bisphenol B [PMID 34186270]; CGP 52608 [PMID 28238834]; Cuprizon [PMID 34122009]; Glucose [PMID 24802182]; Lactic Acid [PMID 30851411]; Senkirkine [PMID 26100227]; aflatoxin B1 [PMID 27153756]; benzatropine [PMID 34122009]; bisphenol A [PMID 21786754, 30903817]; cadmium dichloride [PMID 18261755]; cannabidiol [PMID 34122009]; cobalt dichloride [PMID 16622835, 19320972, 19376846]; copper(II) sulfate [PMID 19549813]; cyclosporin A [PMID 20106945, 25562108]; dicrotophos [PMID 28302478]; dorsomorphin [PMID 27188386]; fulvestrant [PMID 31601247]; ivermectin [PMID 32959892]; paracetamol [PMID 22230336, 33387578]; phenobarbital [PMID 19159669]; phenylmercury acetate [PMID 26272509, 27188386]; quercetin [PMID 21632981]; sarin [PMID 19522546].
UCHL3 is affected by senecionine [PMID 26100227]; temozolomide [PMID 31758290]; titanium dioxide [PMID 30910687]; trichostatin A [PMID 24935251, 26272509, 27188386]; valproic acid [PMID 23179753, 24383497, 24935251, 25192806, 25979313, 26272509 and 3 more].
UCHL3 is in a complex with RORA.